EC 3.1.3.5: 5'-nucleotidase (BRENDA) (part 2 of 8)
Reaction: A 5'-ribonucleotide + H2O = a ribonucleoside + phosphate

Itoh, R.; Usami, C.; Nishino, T.; Tsushima, K. Kinetic properties of cytosol 5'-nucleotidase from chicken liver (1978), Biochim. Biophys. Acta, 526, 154-162.
Organisms: Gallus gallus
Substrates and products: 5'-AMP + H2O -> adenosine + phosphate; 5'-CMP + H2O -> cytidine + phosphate; 5'-GMP + H2O -> guanosine + phosphate; 5'-IMP + H2O -> inosine + phosphate; 5'-UMP + H2O -> uridine + phosphate
Metals and ions: Mg2+ (activation)
Activators (+): 2',3'-cyclic-GMP (activation); 2',3'-cyclic-UMP (activation); 3'-ATP (activation); ATP (activation); CTP (activation); dATP (activation); GTP (activation); ITP (activation); UTP (activation)
KM: 0.11 mM for 5'-IMP (presence of 10 mM ATP); 0.14 mM for 5'-GMP (presence of 10 mM ATP); 1.4 mM for 5'-IMP; 2.3 mM for 5'-GMP; 2.5 mM for 5'-UMP (presence of 10 mM ATP); 4.5 mM for 5'-CMP (presence of 10 mM ATP); 6.3 mM for 5'-AMP (presence of 10 mM ATP); 23 mM for 5'-AMP; 56 mM for 5'-UMP; 100 mM for 5'-CMP
Localisation: cytoplasm

Dornand, J.; Bonnafous, J.C.; Mani, J.C. Purification and properties of 5'-nucleotidase from lymphocyte plasma membranes (1978), Eur. J. Biochem., 87, 459-465.
Organisms: Sus scrofa
Substrates and products: 5'-AMP + H2O -> adenosine + phosphate; 5'-CMP + H2O -> cytidine + phosphate; 5'-GMP + H2O -> guanosine + phosphate; 5'-IMP + H2O -> inosine + phosphate
Inhibitors (-): ATP; concanavalin A; EDTA; EGTA; Hg2+; Ni2+; Zn2+
KM: 0.055 mM for 5'-AMP
Localisation: plasma membrane (the active site is localized on the outer membrane surface)
Source tissue: lymphocyte (mesenteric lymph nodes)
Post-translational modification: side-chain modification (glycoprotein)
Molecular weight: 130000 Da (gel filtration)
pH optimum: 7.5
Storage: 4°C, 10 mM Tris-HCl, pH 7.5, 0.6% deoxycholate, 1 week, stable

Naito, Y.; Tsushima, K. Cytosol 5'-nucleotidase from chicken liver. Purification and some properties (1976), Biochim. Biophys. Acta, 438, 159-168.
Organisms: Gallus gallus
Specific activity: 37.2 µmol/min/mg
Localisation: cytoplasm
Source tissue: liver
Subunits: tetramer (4 * 51000, SDS-PAGE)
Molecular weight: 51000 Da (4 * 51000, SDS-PAGE); 180000 Da (gel filtration); 205000 Da (sucrose density gradient centrifugation)
Storage: 4°C, stable for 2 months

Newby, A.; Luzio, P.; Hales, C.N. The properties and extracellular location of 5'-nucleotidase of the rat fat-cell plasma membrane (1975), Biochem. J., 146, 625-633.
Organisms: Rattus norvegicus
Inhibitors (-): ATP
Source tissue: adipose tissue

Widnell, C.C. Purification of rat liver 5'-nucleotidase as a complex with sphingomyelin (1974), Methods Enzymol., 32, 368-374.
Organisms: Rattus norvegicus
Substrates and products: 5'-AMP + H2O -> adenosine + phosphate; 5'-CMP + H2O -> cytidine + phosphate; 5'-UMP + H2O -> uridine + phosphate
Metals and ions: Co2+ (0.1 mM activates, 4 mM inhibits, plasma membrane enzyme); Mg2+ (activation, membrane-bound enzyme); Mn2+ (0.1 mM activates, 4 mM inhibits, plasma membrane enzyme)
Inhibitors (-): adenosine; Co2+ (0.1 mM activate, 4 mM inhibit, plasma membrane enzyme); EDTA; Fe2+ (plasma membrane enzyme); Mn2+ (0.1 mM activate, 4 mM inhibit, plasma membrane enzyme); Ni2+ (plasma membrane enzyme); Pb2+ (plasma membrane enzyme)
Specific activity: 124 µmol/min/mg
Localisation: Golgi apparatus; microsome; mitochondrial membrane; plasma membrane
Source tissue: liver (membrane-bound)
Storage: 0°C, 0.1 M Tris-HCl, pH 7.5, 1 mM MgCl2, 1 mM 5'-AMP, stable for 3 months
Purification: liver, membrane-bound

Olson, A.C.; Fraser, M.J. A 5'-nucleotidase from Neurospora crassa (1974), Biochim. Biophys. Acta, 334, 156-167.
Organisms: Neurospora crassa
Substrates and products: 5'-AMP + H2O -> adenosine + phosphate; 5'-CMP + H2O -> cytidine + phosphate; 5'-dAMP + H2O -> deoxyadenosine + phosphate (i.e. 2'-deoxyadenosine 5'-phosphate); 5'-dCMP + H2O -> deoxycytidine + phosphate (i.e. 2'-deoxycytosine 5'-phosphate); 5'-dGMP + H2O -> deoxyguanosine + phosphate (i.e. 2'-deoxyguanosine 5'-phosphate); 5'-dTMP + H2O -> deoxythymidine + phosphate (i.e. 2'-deoxythymidine 5'-phosphate); 5'-GMP + H2O -> guanosine + phosphate; 5'-IMP + H2O -> inosine + phosphate; 5'-UMP + H2O -> uridine + phosphate
Metals and ions: NH4Cl (activation)
Activators (+): glycine (activation); histidine (activation)
Inhibitors (-): ATP; deoxyadenosine; deoxycytidine; KCl; thymidine
KM: 0.015 mM for 5'-dTMP; 0.083 mM for 5'-dGMP; 0.125 mM for 5'-dAMP; 0.13 mM for 5'-AMP; 0.15 mM for 5'-dCMP
Source tissue: conidium
pH optimum: 5.5 (second optimum at pH 8.3); 8.3 (second optimum at pH 5.5)
Purification: copurification with single-strand-specific exonuclease

Evans, W.H.; Gurd, J.W. Properties of a 5'-nucleotidase purified from mouse liver plasma membranes (1973), Biochem. J., 133, 189-199.
Organisms: Mus musculus
Substrates and products: 5'-AMP + H2O -> adenosine + phosphate; 5'-CMP + H2O -> cytidine + phosphate; 5'-GMP + H2O -> guanosine + phosphate; 5'-UMP + H2O -> uridine + phosphate
Inhibitors (-): ATP
Specific activity: 0.017 µmol/min/mg
Localisation: plasma membrane
Source tissue: liver
Post-translational modification: side-chain modification (glycoprotein)
Subunits: monomer (1 * 110000-120000, SDS-PAGE, inconsistency with value determined by gel filtration due to glycoprotein nature of the enzyme)
Molecular weight: 140000-150000 Da (gel filtration, sucrose density gradient centrifugation)
pH optimum: 7.4 (no Mg2+ added); 10 (Mg2+ added)

Gibson, W.B.; Drummond, G.I. Properties of 5'-nucleotidase from avian heart (1972), Biochemistry, 11, 223-229.
Organisms: Columba livia, Gallus gallus, Rattus norvegicus, Sturnus vulgaris
Protein: pigeon [Columba livia]; starling [Sturnus vulgaris]
Substrates and products: 5'-AMP + H2O -> adenosine + phosphate [Gallus gallus, Rattus norvegicus, Columba livia, Sturnus vulgaris]; 5'-CMP + H2O -> cytidine + phosphate [Gallus gallus, Rattus norvegicus, Columba livia, Sturnus vulgaris]; 5'-GMP + H2O -> guanosine + phosphate [Gallus gallus, Rattus norvegicus, Columba livia, Sturnus vulgaris]; 5'-IMP + H2O -> inosine + phosphate [Gallus gallus, Rattus norvegicus, Columba livia, Sturnus vulgaris]; 5'-UMP + H2O -> uridine + phosphate [Gallus gallus, Rattus norvegicus, Columba livia, Sturnus vulgaris]
Metals and ions: Mg2+ [Rattus norvegicus]; Mg2+ (activation) [Gallus gallus, Columba livia]
Activators (+): ATP [Gallus gallus]; ATP (activation at substrate concentration below 6 mM) [Columba livia]
Inhibitors (-): 2'-AMP [Columba livia]; 3'-AMP [Columba livia]; ATP (inhibition at substrate concentration above 6 mM) [Columba livia]; ATP [Rattus norvegicus]
KM: 12 mM for 5'-AMP [Columba livia]
Localisation: cytoplasm [Gallus gallus, Rattus norvegicus, Columba livia]
Source tissue: heart [Rattus norvegicus, Columba livia]
pH optimum: 7 [Columba livia]
Stability: stabilization by KCl and ethylene glycol [Columba livia]
Storage: -80°C, semipurified solution, 6 weeks stable [Columba livia]
Purification: partially [Columba livia]

Drummond, G.I.; Yamamoto, M. Nucleotide phosphomonoesterases (1971), The Enzymes, 3rd Ed. (Boyer, P. D. , ed. ), 4, 337-354.
Organisms: Bothrops atrox, Crotalus adamanteus, Daboia russelii, Escherichia coli, Hemachatus haemachatus, Naja naja, Ovis aries, Proteus vulgaris, Saccharomyces cerevisiae, Salmonella enterica subsp. enterica serovar Heidelberg, Shigella sonnei, Solanum tuberosum
Substrates and products: 5'-AMP + H2O -> adenosine + phosphate [Escherichia coli, Saccharomyces cerevisiae, Ovis aries, Solanum tuberosum, Proteus vulgaris, Bothrops atrox, Crotalus adamanteus, Daboia russelii, Salmonella enterica subsp. enterica serovar Heidelberg, Hemachatus haemachatus, Naja naja, Shigella sonnei]; 5'-CMP + H2O -> cytidine + phosphate [Saccharomyces cerevisiae]; 5'-dAMP + H2O -> deoxyadenosine + phosphate (i.e. 2'-deoxyadenosine 5'-phosphate) [Saccharomyces cerevisiae]; 5'-GMP + H2O -> guanosine + phosphate [Saccharomyces cerevisiae]; 5'-IMP + H2O -> inosine + phosphate [Saccharomyces cerevisiae]; 5'-TMP + H2O -> thymidine + phosphate [Saccharomyces cerevisiae]; 5'-UMP + H2O -> uridine + phosphate [Saccharomyces cerevisiae]
Metals and ions: Br- (activation) [Saccharomyces cerevisiae]; Co2+ (activation) [Saccharomyces cerevisiae]
Inhibitors (-): EDTA [Saccharomyces cerevisiae]
Localisation: periplasm [Escherichia coli]
Source tissue: brain [Ovis aries]
pH optimum: 6.3-6.5 [Saccharomyces cerevisiae]; 6.5-7 [Naja naja]

Gupta, A.; Sharma, C.B. Purification to homogeneity and characterization of plasma membrane and Golgi apparatus-specific 5'-adenosine monophosphatases from peanut cotyledons (1996), Plant Sci., 117, 65-74.
Organisms: Arachis hypogaea
Protein: peanut
Substrates and products: 5'-AMP + H2O -> adenosine + phosphate (best substrate for enzyme from plasma membrane and Golgi apparatus); 5'-GMP + H2O -> guanosine + phosphate (plasma membrane enzyme: 2.85% of the activity with 5'-AMP, Golgi apparatus enzyme: 46% of the activity with 5'-AMP); 5'-UMP + H2O -> uridine + phosphate (plasma membrane enzyme: 7.5% of the activity with 5'-AMP, Golgi apparatus enzyme: 16.2% of the activity with 5'-AMP); p-nitrophenylphosphate + H2O -> p-nitrophenol + phosphate (plasma membrane enzyme: 1% of the activity with 5'-AMP, Golgi apparatus enzyme: 39% of the activity with 5'-AMP)
KM: 0.58 mM for 5'-AMP (enzyme from plasma membrane); 1.02 mM for 5'-AMP (enzyme from Golgi apparatus)
Specific activity: 182 µmol/min/mg (enzyme from Golgi apparatus); 589.4 µmol/min/mg (enzyme from plasma membrane)
Localisation: Golgi apparatus; plasma membrane
Source tissue: cotyledon
Post-translational modification: side-chain modification (enzymes from plasma membrane and Golgi apparatus have 37% and 39% carbohydrate, respectively)
Subunits: x * 52400, enzyme from Golgi apparatus, x * 26300, plasma membrane enzyme, SDS-PAGE
Molecular weight: 26300 Da (x * 52400, enzyme from Golgi apparatus, x * 26300, plasma membrane enzyme, SDS-PAGE); 52400 Da (x * 52400, enzyme from Golgi apparatus, x * 26300, plasma membrane enzyme, SDS-PAGE)
pH optimum: 5-5.5 (enzymes from plasma membrane and Golgi apparatus)
Storage: -20°C, 24 h, 80-90% loss of activity
Purification: enzyme from plasma membrane and enzyme from Golgi apparatus
Names used: GA-AMPase; PM-AMPase

Turnay, J.; Olmo, N.; Navarro, J.M.; Gavilanes, J.G.; Lizarbe, M.A. Isolation and characterization of the ecto-5'-nucleotidase from a rat glioblastoma cell line (1992), Mol. Cell. Biol., 117, 23-33.
Organisms: Rattus norvegicus
Substrates and products: 5'-AMP + H2O -> adenosine + phosphate; 5'-CMP + H2O -> cytidine + phosphate; 5'-GMP + H2O -> guanosine + phosphate; 5'-IMP + H2O -> inosine + phosphate; 5'-UMP + H2O -> uridine + phosphate
Inhibitors (-): ADP; agglutinin (enzyme from glioblastoma cells); ATP; Co2+ (strong, enzyme from glioblastoma cells); concanavalin A (enzyme from glioblastoma cells); EDTA; Mn2+ (strong, enzyme from glioblastoma cells); Ni2+ (strong, enzyme from glioblastoma cells); Zn2+ (strong, enzyme from glioblastoma cells)
KM: 0.014 mM for 5'-IMP (enzyme from glioblastoma cells); 0.02 mM for 5'-AMP (enzyme from glioblastoma cells); 0.031 mM for 5'-UMP (enzyme from glioblastoma cells); 0.038 mM for 5'-GMP (enzyme from glioblastoma cells); 0.07 mM for 5'-CMP (enzyme from glioblastoma cells)
Localisation: plasma membrane
Source tissue: glioblastoma cell (Rugli cells)
Subunits: dimer (2 * 74000, enzyme from glioblastoma cells may have dimeric or tetrameric structure); tetramer (4 * 74000, enzyme from glioblastoma cells may have dimeric or tetrameric structure)
Molecular weight: 74000 Da (2 * 74000, enzyme from glioblastoma cells may have dimeric or tetrameric structure); 74000 Da (4 * 74000, enzyme from glioblastoma cells may have dimeric or tetrameric structure); 135000 Da (enzyme from glioblastoma cells, gel filtration in presence of 0.6% sodium deoxycholate); 268000 Da (enzyme from glioblastoma cells, gel filtration in presence of 0.1% Triton X-100)
pH optimum: 7.8-8.1 (enzyme from glioblastoma cells)
Thermal stability: 46 °C (enzyme from glioblastoma cells, stable up to)
Storage: -20°C, enzyme from glioblastoma cells, 40 mM Tris-HCl buffer, pH 7.4, 0.1 M NaCl, 0.1% Triton X-100, several months stable
Purification: glioblastoma cells, membrane-bound

Yegutkin, G.G. Effects of Triton X-100 and concanavalin A on the properties of 5'-nucleotidase in rat liver and adipose plasma membranes: a role of membrane structure in the regulation of enzyme activity (1997), Membr. Cell Biol., 10, 631-638.
Organisms: Rattus norvegicus
Substrates and products: 5'-AMP + H2O -> adenosine + phosphate
Localisation: plasma membrane
Source tissue: adipose tissue; liver

Garvey, E.P.; Lowen, G.T.; Almond, M.R. Nucleotide and nucleoside analogues as inhibitors of cytosolic 5'-nucleotidase I from heart (1998), Biochemistry, 37, 9043-9051.
Organisms: Oryctolagus cuniculus
Substrates and products: 5'-AMP + H2O -> adenosine + phosphate; 5'-CMP + H2O -> cytidine + phosphate; 5'-dAMP + H2O -> deoxyadenosine + phosphate (i.e. 2'-deoxyadenosine 5'-phosphate); 5'-dCMP + H2O -> deoxycytidine + phosphate (i.e. 2'-deoxycytosine 5'-phosphate); 5'-dGMP + H2O -> deoxyguanosine + phosphate (i.e. 2'-deoxyguanosine 5'-phosphate); 5'-GMP + H2O -> guanosine + phosphate; 5'-IMP + H2O -> inosine + phosphate; 5'-TMP + H2O -> thymidine + phosphate
Inhibitors (-): (2R,4S,5R)-1-[5-(2-fluoro-2-phosphonoethyl)tetrahydro-4-hydroxy-2-furyl]thymine; (2R,4S,5R)-1-[tetrahydro-4-hydroxy-5-(2-phosphonoethyl)-2-furyl]thymine; (2R,5R)-1-[5-(2-fluoro-2-phosphonoethyl)tetrahydro-2-furyl]thymine; (2R,5S)-1-[tetrahydro-5-(2-phosphonoethyl)-2-furyl]thymine
KM: 0.02 mM for 5'-TMP (cytosolic enzyme c-N-I); 0.061 mM for 5'-dCMP (cytosolic enzyme c-N-I); 0.11 mM for 5'-CMP (cytosolic enzyme c-N-I); 0.13 mM for 5'-dAMP (cytosolic enzyme c-N-I); 0.32 mM for 5'-GMP (cytosolic enzyme c-N-I); 1 mM for 5'-IMP (cytosolic enzyme c-N-I); 1.2 mM for 5'-AMP (cytosolic enzyme c-N-I)
Specific activity: 10 µmol/min/mg (enzyme e-N); 71 µmol/min/mg (enzyme c-N-I)
Localisation: cytosol
Source tissue: heart
Application: pharmacology (inhibitors could be used to diminish nucleotide depletion during ischemia/reperfusion)
Names used: c-N-II; cN-I; e-N

Marseno, D.W.; Hori, K.; Miyazawa, K. Purification and properties of membrane-bound 5'-nucleotidase from black rockfish (Sebastes inermis) muscle (1993), J. Agric. Food Chem., 41, 863-869.
Organisms: Sebastes inermis
Substrates and products: 5'-AMP + H2O -> adenosine + phosphate; 5'-CMP + H2O -> cytidine + phosphate; 5'-GMP + H2O -> guanosine + phosphate; 5'-IMP + H2O -> inosine + phosphate; 5'-UMP + H2O -> uridine + phosphate
Metals and ions: Co2+ (activates cytosolic and membrane-bound enzyme); Mn2+ (activates cytosolic and membrane-bound enzyme)
Inhibitors (-): 1,10-phenanthroline (inhibition of cytosolic and membrane-bound enzyme); EDTA (inhibition of membrane-bound enzyme); p-chloromercuribenzoate (inhibition of cytosolic and membrane-bound enzyme)
KM: 0.021 mM for 5'-AMP (membrane-bound enzyme); 0.061 mM for 5'-IMP (membrane-bound enzyme); 0.175 mM for 5'-UMP (membrane-bound enzyme); 0.178 mM for 5'-GMP (membrane-bound enzyme); 0.207 mM for 5'-CMP (membrane-bound enzyme)
Specific activity: 261 µmol/min/mg (membrane-bound enzyme)
Localisation: plasma membrane
Source tissue: muscle
Subunits: tetramer (4 * 67000, membrane-bound enzyme, SDS-PAGE)
Molecular weight: 67000 Da (4 * 67000, membrane-bound enzyme, SDS-PAGE); 265000 Da (membrane-bound enzyme, gel filtration)
pH optimum: 8.3 (membrane-bound enzyme)
pH stability: 5.8-8.8 (membrane-bound enzyme, 4°C, stable for 14 h)
Thermal stability: 35 °C (membrane-bound enzyme stable for 30 min)
Storage: 4°C, 40 mM Tris-HCl, 1 mM MgCl2, 110 mM NaCl, 1 mM CaCl2, 0.1% Triton X-100, 23% loss of activity in 5 months
Application: nutrition (the substrate 5'-IMP is an important commercial index of freshness of fish)

Marseno, D.W.; Hori, K.; Miyazawa, K. Purification and properties of cytosol 5'-nucleotidase from black rockfish (Sebastes inermis) muscle (1993), J. Agric. Food Chem., 41, 1208-1212.
Organisms: Sebastes inermis
Substrates and products: 5'-AMP + H2O -> adenosine + phosphate; 5'-GMP + H2O -> guanosine + phosphate; 5'-IMP + H2O -> inosine + phosphate; 5'-UMP + H2O -> uridine + phosphate
Metals and ions: Co2+ (activates cytosolic and membrane-bound enzyme); Mn2+ (activates cytosolic and membrane-bound enzyme)
Inhibitors (-): 1,10-phenanthroline (inhibition of cytosolic and membrane-bound enzyme); benzoic acid (inhibition of cytosolic enzyme); L-ascorbic acid (inhibition of cytosolic enzyme); p-chloromercuribenzoate (inhibition of cytosolic and membrane-bound enzyme); phenylmethylsulfonyl fluoride (inhibition of cytosolic enzyme)
KM: 0.0307 mM for 5'-AMP (cytosolic enzyme); 0.0622 mM for 5'-IMP (cytosolic enzyme); 0.131 mM for 5'-UMP (cytosolic enzyme); 0.215 mM for 5'-GMP (cytosolic enzyme)
Specific activity: 28 µmol/min/mg (cytosolic enzyme)
Localisation: cytoplasm
Source tissue: muscle
Subunits: dimer (1 * 148000 + 1 * 94000, cytsolic enzyme, SDS-PAGE)
Molecular weight: 94000 Da (1 * 148000 + 1 * 94000, cytsolic enzyme, SDS-PAGE); 148000 Da (1 * 148000 + 1 * 94000, cytsolic enzyme, SDS-PAGE); 250000 Da (cytosolic enzyme, gel filtration)
pH stability: 7-9 (cytosolic enzyme, 4°C, 16 h stable)
Thermal stability: 40 °C (cytosolic enzyme stable for 30 min)

Garcia, L.; Chayet, L.; Kettlun, A.M.; Collados, L.; Chiong, M.; Traverso-Cori, A.; Mancilla, M.; Valenzuela, M.A. Kinetic characteristics of nucleoside mono-, di- and triphosphate activities of the periplasmic 5'-nucleotidase of Escherichia coli (1997), Comp. Biochem. Physiol. B, 117, 135-142.
Organisms: Escherichia coli
Protein: multifunctional enzyme with an apyrase-like activity, EC 3.6.1.5
Natural substrates and products: 5'-AMP + H2O -> ? (enzyme in the system for the hydrolysis of extracellular nucleotides so that product nucleosides are readily transported into the cell)
Substrates and products: 5'-AMP + H2O -> adenosine + phosphate; 5'-GMP + H2O -> guanosine + phosphate; 5'-IMP + H2O -> inosine + phosphate
Inhibitors (-): ATP
KM: 0.66 mM for 5'-IMP; 1 mM for 5'-GMP
Localisation: periplasm

Klemens, M.R.; Sherman, W.R.; Holmberg, N.J.; Ruedi, J.M.; Low, M.G.; Thompson, L.F. Characterization of soluble vs membrane-bound human placental 5'-nucleotidase (1990), Biochem. Biophys. Res. Commun., 172, 1371-1377.
Organisms: Homo sapiens
Substrates and products: 5'-IMP + H2O -> inosine + phosphate
Localisation: cytoplasm (the expression in placenta of a membrane-bound versus a soluble form may be regulated by the action of an endogenous phospholipase, rather than at the transcriptional level); plasma membrane (two forms of membrane-bound enzyme: one phosphatidylinositol-specific phospholipase sensitive, one phosphatidylinositol-specific phospholipase resistant, the expression in placenta of a membrane-bound versus a soluble form may be regulated by the action of an endogenous phospholipase, rather than at the transcriptional level)
Source tissue: placenta
Post-translational modification: side-chain modification (two forms of membrane-bound enzyme: one phosphatidylinositol-specific phospholipase sensitive, one phosphatidylinositol-specific phospholipase resistant)
Subunits: x * 56000, membrane-bound enzyme, deglycosylated, SDS-PAGE; x * 73000, membrane-bound enzyme, SDS-PAGE under reducing conditions
Molecular weight: 56000 Da (x * 56000, membrane-bound enzyme, deglycosylated, SDS-PAGE); 73000 Da (x * 73000, membrane-bound enzyme, SDS-PAGE under reducing conditions)
Names used: 5'-NT

Niedzwiecka, J.; Jaroszewicz, L. Soluble 5'-nucleotidase from thyroid gland partial purification and properties (1996), Biochem. Biophys. Res. Commun., 221, 471-476.
Organisms: Sus scrofa
Substrates and products: 5'-AMP + H2O -> adenosine + phosphate (21% of the activity with 5'-IMP); 5'-CMP + H2O -> cytidine + phosphate (48% of the activity with 5'-IMP); 5'-GMP + H2O -> guanosine + phosphate (94% of the activity with 5'-IMP); 5'-IMP + H2O -> inosine + phosphate; 5'-UMP + H2O -> uridine + phosphate (14% of the activity with 5'-IMP)
Metals and ions: Mg2+ (dependent on); NaCl (maximal activity in presence of 10-40 mM, cytoplasmic enzyme)
Specific activity: 0.43 µmol/min/mg
Localisation: cytoplasm
Source tissue: thyroid gland
Purification: partial

Lee, R.S.F.; Ford, H.C. Purification and characterization of 5'-nucleotidase/FAD pyrophosphatase from human placenta (1997), Methods Enzymol., 280, 424-436.
Organisms: Homo sapiens
Substrates and products: 5'-AMP + H2O -> adenosine + phosphate; 5'-CMP + H2O -> cytidine + phosphate; 5'-dCMP + H2O -> deoxycytidine + phosphate (i.e. 2'-deoxycytosine 5'-phosphate); 5'-GMP + H2O -> guanosine + phosphate; 5'-UMP + H2O -> uridine + phosphate
Inhibitors (-): EDTA
Specific activity: 94 µmol/min/mg
Localisation: microvillus
Source tissue: placenta
Post-translational modification: side-chain modification (glycoprotein)
Thermal stability: 56 °C (30 min, 44% loss of activity)

Skladanowski, A.C.; Newby, A.C. Partial purification and properties of an AMP-specific 5'-nucleotidase from pigeon heart (1990), Biochem. J., 268, 117-122.
Organisms: Columba livia
Protein: pigeon
Natural substrates and products: 5'-IMP + H2O -> ? (the enzyme is principally responsible for dephosphorylation of 5'-IMP but may have some role in adenosine formation)
Substrates and products: 5'-AMP + H2O -> adenosine + phosphate; 5'-CMP + H2O -> cytidine + phosphate (61.7% of the activity with 5'-AMP); 5'-dAMP + H2O -> deoxyadenosine + phosphate (i.e. 2'-deoxyadenosine 5'-phosphate); 5'-dAMP + H2O -> deoxyadenosine + phosphate (66% of the activity with 5'-AMP); 5'-dGMP + H2O -> deoxyguanosine + phosphate (i.e. 2'-deoxyguanosine 5'-phosphate); 5'-dGMP + H2O -> deoxyguanosine + phosphate (49.9% of the activity with 5'-AMP); 5'-dIMP + H2O -> deoxyinosine + phosphate (i.e. 2'-deoxyinosine 5'-phosphate); 5'-dIMP + H2O -> deoxyinosine + phosphate (60.9% of the activity with 5'-AMP); 5'-GMP + H2O -> guanosine + phosphate (33.5% of the activity with 5'-AMP); 5'-IMP + H2O -> inosine + phosphate (33.1% of the activity with 5'-AMP); 5'-TMP + H2O -> thymidine + phosphate (15.2% of the activity with 5'-AMP); 5'-UMP + H2O -> uridine + phosphate (49.5% of the activity with 5'-AMP)
Metals and ions: Mg2+ (activation)
Activators (+): ADP (activation of cytosolic enzyme); ATP (activation)
Inhibitors (-): 4-nitrophenyl phosphate; adenosine 5'-(alpha,beta-methylene)diphosphate (not inhibitory)
KM: 4.7 mM for 5'-AMP; 7.7 mM for 5'-IMP
Specific activity: 35.8 µmol/min/mg
Localisation: cytoplasm
Source tissue: heart
Molecular weight: 150000 Da (gel filtration)
pH optimum: 7
Application: pharmacology (potential site for pharmacological intervention to protect organs against nucleotide depletion)

Servos, J.; Reiländer, H.; Zimmermann, H. Catalytically active soluble ecto-5'-nucleotidase purified after heterologous expression as a tool for drug screening (1998), Drug Develop. Res., 45, 269-276.
Organisms: Rattus norvegicus
Substrates and products: 5'-AMP + H2O -> adenosine + phosphate
Localisation: cytoplasm
Post-translational modification: side-chain modification (Ser523 is covalently anchored to the glycosylphosphatidyl anchor)
Subunits: x * 92000, glycosylated enzyme form, x * 85000 deglycosylated enzyme form, SDS-PAGE
Molecular weight: 85000 Da (x * 92000, glycosylated enzyme form, x * 85000 deglycosylated enzyme form, SDS-PAGE); 92000 Da (x * 92000, glycosylated enzyme form, x * 85000 deglycosylated enzyme form, SDS-PAGE)
Cloning: expression in Sf9 cells
Application: pharmacology (tool for drug screening)

Orford, M.R.; Saggerson, E.D. A low-Km 5'-nucleotidase from rat brain cytosolic fraction: purification, kinetic properties, and description of regulation by a novel factor that increases sensitivity to inhibition by ATP and ADP (1996), J. Neurochem., 67, 795-804.
Organisms: Rattus norvegicus
Substrates and products: 5'-AMP + H2O -> adenosine + phosphate; 5'-CMP + H2O -> cytidine + phosphate (65% of the activity with 5'-AMP, brain cytosolic enzyme); 5'-dAMP + H2O -> deoxyadenosine + phosphate (7% of the activity with 5'-AMP, brain cytosolic enzyme); 5'-GMP + H2O -> guanosine + phosphate (19% of the activity with 5'-AMP); 5'-IMP + H2O -> inosine + phosphate (36% of the activity with 5'-AMP, brain cytosolic enzyme); 5'-UMP + H2O -> uridine + phosphate (111% of the activity with 5'-AMP, brain cytosolic enzyme)
Inhibitors (-): ADP
KM: 0.015 mM for 5'-AMP
Specific activity: 15.6 µmol/min/mg
Localisation: cytoplasm (comparison of the membrane-bound and cytosolic form, discussion of the origin of the cytosolic form)
Source tissue: brain
Subunits: tetramer (4 * 54300, brain cytoplasm, SDS-PAGE)
Molecular weight: 54300 Da (4 * 54300, brain cytoplasm, SDS-PAGE); 230000 Da (brain cytoplasm, gel filtration)
pH optimum: 7-9 (brain, cytosolic enzyme)
Purification: brain cytosol
Names used: 5'Nase

Lai, K.M.; Wong, P.C.L. A comparison of the properties of 5'-nucleotidase purified from the cytosolic and synaptic plasma membrane fractions of rat forebrain (1991), Int. J. Biochem., 23, 1123-1130.
Organisms: Rattus norvegicus
Substrates and products: 5'-AMP + H2O -> adenosine + phosphate; 5'-CMP + H2O -> cytidine + phosphate; 5'-dTMP + H2O -> deoxythymidine + phosphate; 5'-GMP + H2O -> guanosine + phosphate; 5'-IMP + H2O -> inosine + phosphate; 5'-UMP + H2O -> uridine + phosphate
Inhibitors (-): adenosine 5'-(alpha,beta-methylene)diphosphate; ADP; ATP; Co2+ (inhibition of cytosolic and membrane-bound enzyme); Cu2+ (inhibition of cytosolic and membrane-bound enzyme); EDTA (inhibition of cytosolic and membrane-bound enzyme); Mn2+ (inhibition of cytosolic and membrane-bound enzyme); Zn2+ (inhibition of cytosolic and membrane-bound enzyme)
KM: 0.048 mM for 5'-GMP (synaptic membrane-bound); 0.048 mM for 5'-TMP (synaptic membrane-bound); 0.056 mM for 5'-IMP (synaptic membrane-bound); 0.074 mM for 5'-TMP (brain cytosol); 0.083 mM for 5'-AMP (synaptic membrane-bound); 0.09 mM for 5'-GMP (brain cytosol); 0.09 mM for 5'-UMP (synaptic membrane-bound); 0.14 mM for 5'-CMP (synaptic membrane-bound); 0.18 mM for 5'-UMP (brain cytosol); 0.19 mM for 5'-CMP (brain cytosol); 0.2 mM for 5'-IMP (brain cytosol); 0.27 mM for 5'-AMP (brain cytosol)
Specific activity: 7.48 µmol/min/mg (cytosolic enzyme from brain); 60.5 µmol/min/mg (synaptic plasma membrane)
Localisation: cytoplasm; plasma membrane
Source tissue: brain
Post-translational modification: side-chain modification (cytosolic and membrane-bound enzyme from brain are both glycoproteins)
Subunits: x * 72000, synaptic plasma membrane, SDS-PAGE; x * 131000, brain cytosol, SDS-PAGE
Molecular weight: 72000 Da (x * 72000, synaptic plasma membrane, SDS-PAGE); 131000 Da (x * 131000, brain cytosol, SDS-PAGE); 268000 Da (brain cytosol, gel filtration); 286000 Da (enzyme from synaptic plasma membrane, gel filtration)
Purification: brain cytosol and synaptic plasma membrane

Rajput, A.; Chakravarthy, B.R.; DæSouza, C.J.M. Isolation and characterization of 5'-nucleotidase inhibitor from rat liver (1992), Indian J. Biochem. Biophys., 29, 204-208.
Organisms: Rattus norvegicus
Substrates and products: 5'-AMP + H2O -> adenosine + phosphate
Inhibitors (-): endogenous inhibitor from rat tissues
Source tissue: brain; heart; kidney; liver; spleen; testis

Garvey, E.P.; Prus, K.L. A specific inhibitor of heart cytosolic 5'-nucleotidase I attenuates hydrolysis of adenosine 5'-monophosphate in primary rat myocytes (1999), Arch. Biochem. Biophys., 364, 235-240.
Organisms: Rattus norvegicus
Substrates and products: 5'-AMP + H2O -> adenosine + phosphate
Inhibitors (-): 5-ethynyl-2',3'-dideoxyuridine
Localisation: cytoplasm
Source tissue: heart
Names used: c-N-I

Fini, C.; Coli, M.; Floridi, A.; DæAuria, S.; Staiano, M.; Nucci, R.; Rossi, M. Temperature effects on the structural and functional properties of GPI-anchored and anchor-less bull seminal plasma ecto-5'-nucleotidase (1998), J. Biochem., 123, 269-274.
Organisms: Bos taurus
Substrates and products: 5'-AMP + H2O -> adenosine + phosphate
Localisation: plasma membrane
Source tissue: seminal plasma
Thermal stability: membrane-bound enzyme is less thermostable than solubilized

Pesi, R.; Baiocchi, C.; Allegrini, S.; Moretti, E.; Sgarrella, F.; Camici, M.; Tozzi, M.G. Identification, separation and characterization of two forms of cytosolic 5'-nucleotidase/nucleoside phosphotransferase in calf thymus (1998), Biol. Chem., 379, 699-704.
Organisms: Bos taurus
Natural substrates and products: 5'-IMP + H2O -> ?
Substrates and products: 5'-IMP + H2O -> inosine + phosphate (preferred substrate of cytosolic thymus enzyme)
Activators (+): 2,3-diphosphoglycerate (activation of cytosolic enzyme); ADP (activation of cytosolic enzyme); ATP (activation of cytosolic enzyme)
Inhibitors (-): phosphate (inhibition of cytosolic, 5'-IMP-specific enzyme)
Specific activity: 7 µmol/min/mg (substrate 5'-IMP)

Flocke, K.; Mannherz, H.G. Isolation and characterization of 5'-nucleotidase of a human pancreatic tumor cell line (1991), Biochim. Biophys. Acta, 1076, 273-281.
Organisms: Homo sapiens
Substrates and products: 5'-AMP + H2O -> adenosine + phosphate
KM: 0.0245 mM for 5'-AMP
Specific activity: 17.1 µmol/min/mg
Localisation: plasma membrane
Source tissue: pancreas (tumor cell line PaTuII)
Post-translational modification: side-chain modification (glycoprotein)
Subunits: x * 67000, glycosylated enzyme form, x * 58000, deglycosylated enzyme form, SDS-PAGE
Molecular weight: 58000 Da (x * 67000, glycosylated enzyme form, x * 58000, deglycosylated enzyme form, SDS-PAGE); 67000 Da (x * 67000, glycosylated enzyme form, x * 58000, deglycosylated enzyme form, SDS-PAGE)
Storage: -20°C

Martinez-Martinez, A.; Flores-Flores, C.; Campoy, F.J.; Munoz-Delgado, E.; Fini, C.; Vidal, C.J. Biochemical properties of 5'-nucleotidase from mouse skeletal muscle (1998), Biochim. Biophys. Acta, 1386, 16-28.
Organisms: Mus musculus
Substrates and products: 5'-AMP + H2O -> adenosine + phosphate; 5'-CMP + H2O -> cytidine + phosphate (93% of the activity with 5'-AMP); 5'-dAMP + H2O -> deoxyadenosine + phosphate (i.e. 2'-deoxyadenosine 5'-phosphate); 5'-dAMP + H2O -> deoxyadenosine + phosphate (54% of the activity with 5'-AMP); 5'-dGMP + H2O -> deoxyguanosine + phosphate (i.e. 2'-deoxyguanosine 5'-phosphate); 5'-dGMP + H2O -> deoxyguanosine + phosphate (35% of the activity with 5'-AMP); 5'-GMP + H2O -> guanosine + phosphate (120% of the activity with 5'-AMP); 5'-IMP + H2O -> inosine + phosphate (148% of the activity with 5'-AMP); 5'-UMP + H2O -> uridine + phosphate (180% of the activity with 5'-AMP, preferred substrate)
Metals and ions: Co2+ (activation); Mg2+ (activation); Mn2+; Zn2+ (2.2 mol zinc per mol of protein)
Inhibitors (-): ADP; ATP
KM: 0.012 mM for 5'-AMP
Post-translational modification: side-chain modification (hydrophobic anchor of glycosylphosphatidylinositol)
Subunits: x * 74000, x * 68000, X * 51000, SDS-PAGE
Molecular weight: 51000 Da (x * 74000, x * 68000, X * 51000, SDS-PAGE); 68000 Da (x * 74000, x * 68000, X * 51000, SDS-PAGE); 74000 Da (x * 74000, x * 68000, X * 51000, SDS-PAGE)

Kalsi, K.K.; Lawson, C.; McCormack, A.; Kochan, Z.; Yacoub, M.H.; Smolenski, R.T. TNF-a reduces the activity of ecto-5'-nucleotidase in human endothelial cells (2000), Adv. Exp. Med. Biol., 486, 149-152.
Organisms: Homo sapiens
Natural substrates and products: 5'-AMP + H2O -> adenosine + phosphate (enzyme is responsible for generation of adenosine from AMP. Adenosine is involved in a number of cardioprotective mechanisms. TNF-alpha may reduce the capacity of human endothelial cels to produce adenosine by a decrease in activity of ecto-5'-nucleotidase. The loss of ecto-5'-nucleotidase may lead to decreased production of anti-inflammatory adenosine and retention of proinflammatory nucleotides)
Substrates and products: 5'-AMP + H2O -> adenosine + phosphate
Localisation: membrane (anchored by a phospholipase C sensitive glycosyl phosphoinositol linkage)
Source tissue: endothelial cell (HUVEC)
Names used: ecto-5'-nucleotidase